# C2b-C4a:C2c+*-*+O4a:C8y-C8y
KEGG reaction class RC01576 (atom-type changes at the reaction centre, the different atoms and the matched atoms)

Substrate-product pairs:
  4-Hydroxybenzaldehyde / 4,4'-Dihydroxy-alpha-methylstilbene

Reactions:
  4,4'-Dihydroxy-alpha-methylstilbene + Oxygen <=> 4-Hydroxybenzaldehyde + 4'-Hydroxyacetophenone (R06886)

Pathways:
  Bisphenol degradation (rn00363)
  Microbial metabolism in diverse environments (rn01120)
